Reaction: CO2 + a reduced ferredoxin [iron-sulfur] cluster = an oxidized ferredoxin [iron-sulfur] cluster + carbon monoxide(1+) + H2O
Not balanced or not checked.
Compounds:
- CO2 (MNXM13; chebi:16526), CO2, charge 0, SMILES O=C=O
- a reduced ferredoxin [iron-sulfur] cluster (MNXM169; metacycM:Reduced-ferredoxins), Fe2S2*8, charge 1, SMILES [*][*][Fe+2]1([*][*])[S-2][Fe+3]([*][*])([*][*])[S-2]1
- an oxidized ferredoxin [iron-sulfur] cluster (MNXM178; metacycM:Oxidized-ferredoxins), Fe2S2*8, charge 2, SMILES [*][*][Fe+3]1([*][*])[S-2][Fe+3]([*][*])([*][*])[S-2]1
- carbon monoxide(1+) (MNXM726638; chebi:58072), CHO, charge 1, SMILES [H]C#[O+]
- H2O (WATER; mnx:WATER), H2O, charge 0, SMILES [H]O[H]

The same reaction in each source database:
- ModelSEED: H2O + CO + Oxidizedferredoxin = CO2 + 3 H+ + Reducedferredoxin
- ModelSEED: CO2 + 3 H+ + Reducedferredoxin = H2O + CO + Oxidizedferredoxin

Names: carbon-monoxide,water:ferredoxin oxidoreductase; R07157; rxn936_x; rxn936_m; rxn936_r; anaerobic carbon-monoxide dehydrogenase
EC numbers: 1.2.7.4 (anaerobic carbon-monoxide dehydrogenase)
Source identifiers: ModelSEED rxn07189, ModelSEED rxn33372, ModelSEED rxn33376, ModelSEED rxn33380
MetaNetX MNXR149766
